Ligand: humanin
Type: peptide

Targets:
FPR2 [FPR2] (agonist, full agonist; pEC50 8.5; human; PMID 15465011)
FPR2 [Fpr2] (agonist, full agonist; pEC50 6.0-7.0; mouse; PMID 15153530)
FPR3 [FPR3] (agonist, full agonist; pEC50 8.9; human; PMID 15465011)